# Nucleolar ribonuclease P complex
Organism: Saccharomyces cerevisiae S288C
Complex Portal accession: CPX-1873
Also called: RNase P; Ribonuclease P
Assembly: Heteroundecamer

Responsible for the 5' endonucleolytic cleavage of precursor tRNAs (pre-tRNAs), catalyzing phosphodiester bond hydrolysis to remove approximately 12 leader nucleotides to yield mature tRNAs. The RNA subunit of the nucleolar RNase P is a catalytically active ribozyme that is capable of both recognizing and cleaving substrates efficiently and accurately. The protein component serves as an absolutely required cofactor.

Properties: The Rpr1 RNA adopts an extended single-layered conformation that maintains a central helical core. The protein components form an interconnected hook-shaped architecture that tightly wraps around the RNA and stabilizes RNase P which then mediates the initial engagement with pre-tRNA .

Gene Ontology: nucleolar ribonuclease P complex (GO:0005655); single-stranded RNA binding (GO:0003727); tRNA 5'-leader removal (GO:0001682); ribonuclease P activity (GO:0004526)

Components:
- POP5 (Ribonuclease P/MRP protein subunit POP5, UniProt P28005), 1 copy
- POP8 (Ribonucleases P/MRP protein subunit POP8, UniProt P38208), 1 copy
- POP7 (Ribonucleases P/MRP protein subunit POP7, UniProt P38291), 1 copy
- POP4 (RNases MRP/P 32.9 kDa subunit, UniProt P38336), 1 copy
- RPP1 (Ribonuclease P/MRP protein subunit RPP1, UniProt P38786), 1 copy
- RPR2 (Ribonuclease P protein subunit RPR2, UniProt P40571), 1 copy
- POP1 (Ribonucleases P/MRP protein subunit POP1, UniProt P41812), 1 copy
- POP6 (Ribonucleases P/MRP protein subunit POP6, UniProt P53218), 1 copy
- POP3 (Ribonucleases P/MRP protein subunit POP3, UniProt P53833), 1 copy
- RNA URS0000413C32_559292, 1 copy

PDB structures: 6AGB, 6AH3
EMDB maps: 1929, EMD-9622, EMD-9616
Evidence: physical interaction evidence used in manual assertion (ECO:0000353); intact:EBI-2839702
References: PMID 25205096, PMID 27187488